# Microphthalmia with limb anomalies
KEGG disease H02134
Also called: Anophthalmia-syndactyly syndrome; Waardenburg anophthalmia syndrome; Ophthalmoacromelic syndrome
Category: Congenital malformation

Microphthalmia with limb anomalies (MLA), also known as Waardenburg anophthalmia syndrome or ophthalmoacromelic syndrome, is a rare autosomal-recessive disorder, presenting with unilateral or bilateral microphthalmia, clinical anophthalmia, and limb abnormalities such as syndactyly, brachydactyly, camptodactyly, synostosis, hip dislocation, absence, or hypoplasia of fibula, and bowed tibia. In addition, other organs may be affected (long-bone hypoplasia; renal, venous, and vertebral anomalies). It has been shown that mutations in SMOC1 gene cause this disorder.

## Genes
* SMOC1 (SPARC related modular calcium binding 1)

## Classification
* Human diseases in ICD-11 classification > 20 Developmental anomalies > Multiple developmental anomalies or syndromes > LD21  Syndromes with eye anomalies as a major feature

## Cross-references
* ICD-11: LD21.0
* MeSH: C537769
* OMIM: 206920

## References
* Traboulsi EI et al. Waardenburg's recessive anophthalmia syndrome. Ophthalmic Paediatr Genet 4:13-8 (1984) PMID:6549566
* Cogulu O et al. Waardenburg anophthalmia syndrome: report and review.
* Abouzeid H et al. Mutations in the SPARC-related modular calcium-binding protein 1 gene, SMOC1, cause waardenburg anophthalmia syndrome. Am J Hum Genet 88:92-8 (2011) doi:10.1016/j.ajhg.2010.12.002
* Okada I et al. SMOC1 is essential for ocular and limb development in humans and mice. Am J Hum Genet 88:30-41 (2011) doi:10.1016/j.ajhg.2010.11.012
